MNXR154386: R 3 Hydroxyacid Acyl CoA Synthetase C140

Reaction: 3 Hydroxytetradecanoic acid (MNXM1092471) + ATP (MNXM3) + CoA (MNXM727276) = diphosphate (MNXM11) + (3R)-hydroxytetradecanoyl-CoA (MNXM162724) + AMP (MNXM728294)
Not balanced or not checked.
Compounds:
- 3 Hydroxytetradecanoic acid (MNXM1092471; biggM:R_3httdca)
- ATP (MNXM3; chebi:30616), C10H12N5O13P3, charge -4, SMILES NC1=NC=NC2=C1N=CN2[C@@H]1O[C@H](COP(=O)([O-])OP(=O)([O-])OP(=O)([O-])[O-])[C@@H](O)[C@H]1O
- CoA (MNXM727276; chebi:57287), C21H32N7O16P3S, charge -4, SMILES CC(C)(COP(=O)([O-])OP(=O)([O-])OC[C@H]1O[C@@H](N2C=NC3=C2N=CN=C3N)[C@H](O)[C@@H]1OP(=O)([O-])[O-])[C@@H](O)C(=O)NCCC(=O)NCCS
- diphosphate (MNXM11; chebi:33019), HO7P2, charge -3, SMILES [H]OP(=O)([O-])OP(=O)([O-])[O-]
- (3R)-hydroxytetradecanoyl-CoA (MNXM162724; chebi:74277), C35H58N7O18P3S, charge -4, SMILES CCCCCCCCCCC[C@@H](O)CC(=O)SCCNC(=O)CCNC(=O)[C@H](O)C(C)(C)COP(=O)([O-])OP(=O)([O-])OC[C@H]1O[C@@H](N2C=NC3=C2N=CN=C3N)[C@H](O)[C@@H]1OP(=O)([O-])[O-]
- AMP (MNXM728294; chebi:456215), C10H12N5O7P, charge -2, SMILES NC1=NC=NC2=C1N=CN2[C@@H]1O[C@H](COP(=O)([O-])[O-])[C@@H](O)[C@H]1O

The same reaction in each source database:
- BiGG ACSPHAC140 (R 3 Hydroxyacid Acyl CoA Synthetase C140): AMP C10H12N5O7P + Diphosphate + (R)-3-hydroxytetradecanoyl-coa = ATP C10H12N5O13P3 + Coenzyme A + 3 Hydroxytetradecanoic acid
